Relations of Homo sapiens EP400 in PhosphoSitePlus, through Pathway Commons

EP400 has its phosphorylation controlled by CDKL5 [PMID 20363803, 34605059].